3-Phenylpropionate degradation pathway (EAWAG Biocatalysis/Biodegradation Database)

3-Phenylpropionate is widely available in the natural environment. It is produced from putrefaction of proteins in soil or breakdown of several constituents of plants, such as lignin, various oils and resins. In industry, 3-Phenylpropioate is produced from a mild hydrogenation of 3-Phenylpropenoate. The degradation of 3-phenylpropionate by microbes is important not only in the natural environment, but also in wine making, aging, and storage industries.
This pathway is based on Diaz et al., 1998.
Organisms known to start this pathway: Escherichia coli K-12.

Reactions in order from the starting compound:
1. 3-phenylpropionate dioxygenase (EC 1.14.12.19): 3-Phenylpropionate + NADH + H+ + O2 => cis-3-(3-Carboxyethyl)-3,5-cyclohexadiene-1,2-diol + NAD+; rule bt0369: mono-carbon-substituted Benzenoid to 1-substituted-2,3-dihydrodihydroxy Benzenoid; reference: Diaz E, Ferrandez A, Garcia JL. J Bacteriol (1998) 180(11): 2915-23.
2. 2,3-dihydroxy-2,3-dihydrophenylpropionate dehydrogenase (EC 1.3.1.87): cis-3-(3-Carboxyethyl)-3,5-cyclohexadiene-1,2-diol + NAD+ => 3-(2,3-Dihydroxyphenyl)propionate + NADH + H+; rule bt0255: vic-Dihydrodihydroxyaromatic to vic-Dihydroxyaromatic; reference: Diaz E, Ferrandez A, Garcia JL. J Bacteriol (1998) 180(11): 2915-23.
3. 3-(2,3-dihydroxyphenyl)propionate 1,2-dioxygenase (EC 1.13.11.16): 3-(2,3-Dihydroxyphenyl)propionate + O2 => 2-Hydroxy-6-keto-nona-2,4-dienedioate + H+; rule bt0008: vic-Dihydroxybenzenoid to extradiol ring cleavage; reference: Diaz E, Ferrandez A, Garcia JL. J Bacteriol (1998) 180(11): 2915-23.
4. 2-hydroxy-6-ketonona-2,4-dienedoic acid hydrolase (EC 3.7.1.14): 2-Hydroxy-6-keto-nona-2,4-dienedioate + OH- => cis-2-Hydroxypenta-2,4-dienoate + Succinate; rule bt0040: 1-Aldo/keto-2,4-diene-5-ol to Carboxylate + 1-ene-4-one; reference: Ferrandez A, Garcia JL, Diaz E. J Bacteriol (1997) 179(8): 2573-81.

Text map:
             3-Phenylpropionate
             Escherichia coli
                   K-12
                     |
                     |
                     | 3-phenylpropionate
                     | dioxygenase
                     |
                     v
        cis-3-(3-Carboxyethyl)-3,5-
          cyclohexadiene-1,2-diol
                     |
                     |
                     | 3-phenylpropionate-
                     | dihydrodiol dehydrogenase
                     |
                     v
      3-(2,3-Dihydroxyphenyl)propionate
                     |
                     |
                     | 3-(2,3-dihydroxyphenyl)
                     | propionate-1,2-dioxygenase
                     |
                     v
          2-Hydroxy-6-keto-nona-
             2,4-dienedioate
                     |
                     |
                     | 2-hydroxy-6-ketonona-
                     | 2,4-dienedioate hydrolase
                     |
                     v
     2-Hydroxypenta- + Succinate
     2,4-dieneoate         |
            |              |
            |              |
            |              |
            |              |
            |              |
            v              v
   to the Toluene    Intermediary
          pathway   Metabolism (KEGG)